EC 1.8.4.2, protein-disulfide reductase (glutathione) (SABIO-RK enzyme)
Other names: glutathione:protein-disulfide oxidoreductase; glutathione-insulin transhydrogenase; insulin reductase; reductase, protein disulfide (glutathione); protein disulfide transhydrogenase; glutathione-protein disulfide oxidoreductase; protein disulfide reductase (glutathione); GSH-insulin transhydrogenase; protein-disulfide interchange enzyme; protein-disulfide isomerase/oxidoreductase; thiol:protein-disulfide oxidoreductase; thiol-protein disulphide oxidoreductase
Class: Oxidoreductases > Acting on a sulfur group of donors > With a disulfide as acceptor

Reactions measured:
- 2 Reduced glutathione + Insulin <-> Oxidized glutathione + Insulin dithiol
- Oxidized glutathione + Protein dithiol <-> 2 Reduced glutathione + Protein disulfide
- Reduced glutathione + Glutathionylated RNase A <-> Oxidized glutathione + RNase A
- Reduced glutathione + Glutathionylated bovine serum albumin <-> Oxidized glutathione + Bovine serum albumin
- Reduced glutathione + Glutathionylated 2-mercaptoethanol <-> Oxidized glutathione + 2-Mercaptoethanol
- 2 Reduced glutathione + Hydroxyethyl disulfide <-> Oxidized glutathione + 2 2-Mercaptoethanol
- H+ + NADPH + Hydroxyethyl disulfide <-> NADP+ + 2 2-Mercaptoethanol
- NADP+ + 2 Coenzyme A <-> H+ + NADPH + CoA-disulfide
- NADP+ + Coenzyme A + Reduced glutathione <-> H+ + NADPH + CoA-glutathione
- L-Cysteine + NADP+ + Reduced glutathione <-> H+ + NADPH + S-Glutathionyl-L-cysteine
- NADP+ + 2 Reduced glutathione <-> H+ + NADPH + Oxidized glutathione